propanethial S-oxide biosynthesis

11 reactions in ModelSEED biochemistry, ordered through shared intermediates.

1. RXN-8910.c (rxn25226): H2O + O2 + S-Allyl-L-cysteine <=> H2O2 + PRENSCO. EC 1.1.3.-
2. RXN-8909.c (rxn25225): H2O + PRENSCO <=> NH3 + Pyruvate + 1-propenylsulfenate. EC 4.4.1.4
3. RXN-8911.c (rxn25227): 1-propenylsulfenate <=> Thiopropanal S-oxide. EC 5.3.99.M1
4. unnamed reaction (rxn41440): H2O + gamma-glutamyl cysteine peptide <=> L-Glutamate + S-trans-1-propenyl-L-cysteine. EC 3.4.11.7; dG'0 -3.5 +/- 0.7 kcal/mol (eQuilibrator)
5. unnamed reaction (rxn47613): H2O + O2 + S-trans-1-propenyl-L-cysteine <=> H2O2 + PRENSCO
6. unnamed reaction (rxn47872): PRENSCO <=> Dehydroalanine + 1-propenylsulfenate
7. 2-Aminoacrylate aminohydrolase (rxn14245): H2O + Dehydroalanine => NH3 + Pyruvate. EC 4.3.1.17
8. unnamed reaction (rxn42454): H2O + GSH + Methacrylyl-CoA => CoA + H+ + 2-(glutathion-S-yl)-2-carboxypropane. dG'0 -13.1 +/- 0.8 kcal/mol (eQuilibrator)
9. unnamed reaction (rxn47756): H2O + 2-(glutathion-S-yl)-2-carboxypropane <=> Glycine + gamma-L-glutamyl-(S)-2-carboxypropyl-L-cysteine. dG'0 -2.5 +/- 0.6 kcal/mol (eQuilibrator)
10. unnamed reaction (rxn46117): Formate + gamma-glutamyl cysteine peptide => gamma-L-glutamyl-(S)-2-carboxypropyl-L-cysteine. dG'0 -13.8 +/- 0.5 kcal/mol (eQuilibrator)
11. RXN-8912.c (rxn25228): 2 1-propenylsulfenate => H2O + thiosulfinate

Classes: Sulfur-Containing Secondary Compound Biosynthesis; Secondary Metabolite Biosynthesis

Contained in: superpathway of Allium flavor precursors